Ligand: faronoltinib
Type: synthetic organic

Targets:
fms related receptor tyrosine kinase 3 [FLT3] (inhibitor, inhibition; pIC50 8.4; human; PMID 31670517)
Janus kinase 1 [JAK1] (inhibitor, inhibition; pIC50 7.6; human; PMID 31670517)
Janus kinase 2 [JAK2] (inhibitor, inhibition; pIC50 9.1; human; PMID 31670517)
Janus kinase 3 [JAK3] (inhibitor, inhibition; pIC50 7.4; human; PMID 31670517)